polyvinyl alcohol degradation

Source: MetaCyc pathway diagram

Identifier: PWY-6464

Processes:
1. an oxidized c-type cytochrome + polyvinyl alcohol(n) => a reduced c-type cytochrome + oxidized polyvinyl alcohol(n) + H+
   catalysed by: PvaA [outer membrane-bounded periplasmic space] (needs or is activated by Ca2+ [outer membrane-bounded periplasmic space], pyrroloquinoline quinone [outer membrane-bounded periplasmic space])
2. oxidized polyvinyl alcohol(n) + H2O => oxidized polyvinyl alcohol(n) + acetate
   catalysed by: Oph (inhibited by phenylmethanesulfonyl fluoride [outer membrane-bounded periplasmic space], Zn2+ [outer membrane-bounded periplasmic space], Hg2+ [outer membrane-bounded periplasmic space])
